Relations of Homo sapiens MGLL in KEGG, through Pathway Commons
The pairs below are inferred automatically from reactions and complexes. Any citations are for those, not for the pair itself.

MGLL catalyses a step that follows the step catalysed by LIPA; RPE65.
MGLL catalyses a step that precedes the step catalysed by ACER3.